MNXR156452: Exchange of (+-)-5-Hydroxy-6E,8Z,11Z,14Z,17Z-Eicosapentaenoic Acid

Reaction: 5-hydroxy-(6E,8Z,11Z,14Z,17Z)-eicosapentaenoate (MNXM38127) [side 1] = 5-hydroxy-(6E,8Z,11Z,14Z,17Z)-eicosapentaenoate (MNXM38127) [side 2]
Mass and charge balanced. Transport between compartments.
Compounds:
- 5-hydroxy-(6E,8Z,11Z,14Z,17Z)-eicosapentaenoate (MNXM38127; chebi:90737), C20H29O3, charge -1, SMILES CC/C=C\C/C=C\C/C=C\C/C=C\C=C\C(O)CCCC(=O)[O-]

The same reaction in each source database:
- BiGG EX_CE7085_e (Exchange of (+-)-5-Hydroxy-6E,8Z,11Z,14Z,17Z-Eicosapentaenoic Acid): 5-HEPE; 5-hydroxyeicosapentaenoate [model boundary] = 5-HEPE; 5-hydroxyeicosapentaenoate [extracellular]
